RHEA:25371: 2-amino-4-deoxychorismate dehydrogenase

Enzyme classification: EC 1.3.8.16, 2-amino-4-deoxychorismate dehydrogenase
Equation: (2S)-2-amino-4-deoxychorismate + FMN = 3-(1-carboxyvinyloxy)anthranilate + FMNH2
Left side:
- (2S)-2-amino-4-deoxychorismate [2-azaniumyl-2-deoxyisochorismate]: CHEBI:58792; formula C10H10NO5, charge -1; SMILES C=C(O[C@H]1C=CC=C(C(=O)[O-])[C@@H]1[NH3+])C(=O)[O-]
- FMN [FMN(3−)]: CHEBI:58210; formula C17H18N4O9P, charge -3; SMILES Cc1cc2nc3c(=O)[n-]c(=O)nc-3n(C[C@H](O)[C@H](O)[C@H](O)COP(=O)([O-])[O-])c2cc1C
Right side:
- 3-(1-carboxyvinyloxy)anthranilate [3-(1-carboxylatovinyloxy)anthranilate]: CHEBI:58790; formula C10H7NO5, charge -2; SMILES C=C(Oc1cccc(C(=O)[O-])c1N)C(=O)[O-]
- FMNH2 [FMNH2(2−)]: CHEBI:57618; formula C17H21N4O9P, charge -2; SMILES Cc1cc2c(cc1C)N(C[C@H](O)[C@H](O)[C@H](O)COP(=O)([O-])[O-])c1[nH]c(=O)[nH]c(=O)c1N2
Reaction SMILES (left to right): C=C(O[C@H]1C=CC=C(C(=O)[O-])[C@@H]1[NH3+])C(=O)[O-].CC1=C(C)C=C2C(=C1)/N=C1/C(=O)[N-]C(=O)N=C1N2C[C@H](O)[C@H](O)[C@H](O)COP(=O)([O-])[O-]>>C=C(OC1=CC=CC(C(=O)[O-])=C1N)C(=O)[O-].CC1=C(C)C=C2C(=C1)NC1=C(NC(=O)NC1=O)N2C[C@H](O)[C@H](O)[C@H](O)COP(=O)([O-])[O-]
Status: approved, chemically balanced.
Cross-references: KEGG R09559; MetaCyc RXN-9293

Enzymes curated in Swiss-Prot (1 proteins, 1 organisms):
- Streptomyces globisporus: sgcG, 2-amino-4-deoxychorismate dehydrogenase (Q8GMH2; experimental; PMID:18182490)

Literature: PMID:18182490
